MNXR99354: Beta oxidation of long chain fatty acid

Reaction: NADH (MNXM10) + acetyl-CoA (MNXM1104266) + (5Z,8Z,11Z,14Z)-eicosatetraenoyl-CoA (MNXM1104493) + NADP(+) (MNXM5) + H2O2 (MNXM732620) = (4Z,7Z,10Z,13Z,16Z)-docosapentaenoyl-CoA (MNXM1106061) + CoA (MNXM727276) + O2 (MNXM735438) + NADPH (MNXM738702) + NAD(+) (MNXM8) + H2O (WATER)
Mass and charge balanced.
Compounds:
- NADH (MNXM10; chebi:57945), C21H27N7O14P2, charge -2, SMILES NC(=O)C1=CN([C@@H]2O[C@H](COP(=O)([O-])OP(=O)([O-])OC[C@H]3O[C@@H](N4C=NC5=C4N=CN=C5N)[C@H](O)[C@@H]3O)[C@@H](O)[C@H]2O)C=CC1
- acetyl-CoA (MNXM1104266; chebi:57288), C23H34N7O17P3S, charge -4, SMILES CC(=O)SCCNC(=O)CCNC(=O)[C@H](O)C(C)(C)COP(=O)([O-])OP(=O)([O-])OC[C@H]1O[C@@H](N2C=NC3=C2N=CN=C3N)[C@H](O)[C@@H]1OP(=O)([O-])[O-]
- (5Z,8Z,11Z,14Z)-eicosatetraenoyl-CoA (MNXM1104493; chebi:57368), C41H62N7O17P3S, charge -4, SMILES CCCCC/C=C\C/C=C\C/C=C\C/C=C\CCCC(=O)SCCNC(=O)CCNC(=O)[C@H](O)C(C)(C)COP(=O)([O-])OP(=O)([O-])OC[C@H]1O[C@@H](N2C=NC3=C2N=CN=C3N)[C@H](O)[C@@H]1OP(=O)([O-])[O-]
- NADP(+) (MNXM5; chebi:58349), C21H25N7O17P3, charge -3, SMILES NC(=O)C1=CC=C[N+]([C@@H]2O[C@H](COP(=O)([O-])OP(=O)([O-])OC[C@H]3O[C@@H](N4C=NC5=C4N=CN=C5N)[C@H](OP(=O)([O-])[O-])[C@@H]3O)[C@@H](O)[C@H]2O)=C1
- H2O2 (MNXM732620; chebi:16240), H2O2, charge 0, SMILES [H]OO[H]
- (4Z,7Z,10Z,13Z,16Z)-docosapentaenoyl-CoA (MNXM1106061; chebi:76368), C43H64N7O17P3S, charge -4, SMILES CCCCC/C=C\C/C=C\C/C=C\C/C=C\C/C=C\CCC(=O)SCCNC(=O)CCNC(=O)[C@H](O)C(C)(C)COP(=O)([O-])OP(=O)([O-])OC[C@H]1O[C@@H](N2C=NC3=C2N=CN=C3N)[C@H](O)[C@@H]1OP(=O)([O-])[O-]
- CoA (MNXM727276; chebi:57287), C21H32N7O16P3S, charge -4, SMILES CC(C)(COP(=O)([O-])OP(=O)([O-])OC[C@H]1O[C@@H](N2C=NC3=C2N=CN=C3N)[C@H](O)[C@@H]1OP(=O)([O-])[O-])[C@@H](O)C(=O)NCCC(=O)NCCS
- O2 (MNXM735438; chebi:15379), O2, charge 0, SMILES O=O
- NADPH (MNXM738702; chebi:57783), C21H26N7O17P3, charge -4, SMILES NC(=O)C1=CN([C@@H]2O[C@H](COP(=O)([O-])OP(=O)([O-])OC[C@H]3O[C@@H](N4C=NC5=C4N=CN=C5N)[C@H](OP(=O)([O-])[O-])[C@@H]3O)[C@@H](O)[C@H]2O)C=CC1
- NAD(+) (MNXM8; chebi:57540), C21H26N7O14P2, charge -1, SMILES NC(=O)C1=CC=C[N+]([C@@H]2O[C@H](COP(=O)([O-])OP(=O)([O-])OC[C@H]3O[C@@H](N4C=NC5=C4N=CN=C5N)[C@H](O)[C@@H]3O)[C@@H](O)[C@H]2O)=C1
- H2O (WATER; mnx:WATER), H2O, charge 0, SMILES [H]O[H]

The same reaction in each source database:
- BiGG FAOXC225_4Z_7Z_10Z_13Z_16Zx (Beta oxidation of long chain fatty acid): Acetyl-CoA + Hydrogen peroxide + Nicotinamide adenine dinucleotide - reduced + Nicotinamide adenine dinucleotide phosphate + C20:4-CoA = Coenzyme A + H2O H2O + Nicotinamide adenine dinucleotide + Nicotinamide adenine dinucleotide phosphate - reduced + O2 O2 + Docosa-4,7,10,13,16-pentaenoyl coenzyme A
